MNXR136503: rbs_442

Reaction: alpha-maltose 6'-phosphate (MNXM1104316) [side 1] + Mal-EIIBC (MNXM7502) [side 1] = (S)-malate (MNXM1107192) [side 2] + Mal-EIIBC-phosphate (MNXM7503) [side 1]
Not balanced or not checked. Transport between compartments.
Compounds:
- alpha-maltose 6'-phosphate (MNXM1104316; chebi:57478), C12H21O14P, charge -2, SMILES O=P([O-])([O-])OC[C@H]1O[C@H](O[C@H]2[C@H](O)[C@@H](O)[C@@H](O)O[C@@H]2CO)[C@H](O)[C@@H](O)[C@@H]1O
- Mal-EIIBC (MNXM7502; seedM:cpd16156)
- (S)-malate (MNXM1107192; chebi:15589), C4H4O5, charge -2, SMILES O=C([O-])C[C@H](O)C(=O)[O-]
- Mal-EIIBC-phosphate (MNXM7503; seedM:cpd16157)

The same reaction in each source database:
- ModelSEED rxn11136 (rbs_442): L-Malate [inside] + Mal-EIIBC-phosphate [outside] = maltose-6-phosphate [outside] + Mal-EIIBC [outside]
